DTTP biosynthesis in Encephalitozoon cuniculi (strain GB-M1) (Microsporidian parasite)

Class: Pyrimidine metabolism

Member: Thymidylate synthase 1/2, gene TS-1 (ECU01_0180), UniProt O62584, EC 2.1.1.45
  dUMP + (6R)-5,10-methylene-5,6,7,8-tetrahydrofolate = 7,8-dihydrofolate + dTMP [RHEA:12104]
Member: Thymidylate synthase 3, gene TS-3 (ECU08_0090), UniProt Q8SRG2, EC 2.1.1.45
  dUMP + (6R)-5,10-methylene-5,6,7,8-tetrahydrofolate = 7,8-dihydrofolate + dTMP [RHEA:12104]
